Ortholog: melamine deaminase
KEGG ortholog K21593
Symbol: triA
EC: 3.5.4.45

[Reactions catalysed]
* Melamine + H2O <=> Ammeline + Ammonia (R06968)
* Ammeline + H2O <=> Ammelide + Ammonia (R06969)

[Pathways]
* Atrazine degradation (map00791)
* Microbial metabolism in diverse environments (map01120)

[Functional classification]
* Enzymes > 3. Hydrolases > 3.5  Acting on carbon-nitrogen bonds, other than peptide bonds > 3.5.4  In cyclic amidines > 3.5.4.45  melamine deaminase

[References]
* Seffernick JL et al. Melamine deaminase and atrazine chlorohydrolase: 98 percent identical but functionally different. J Bacteriol 183:2405-10 (2001) doi:10.1128/JB.183.8.2405-2410.2001
